Candidate Homo sapiens genes, from OCR of the figure and alias matching: MSX1, FHL1, IGF1, SLIT2, BMP5, SST, VIP, CXCL12, CITED2, PTN, CCL19, TNF, CD27, TNFRSF17, NDN, F13A1, GREM2, SCG2, GPR18, STAT3, ADAMDEC1, SET, KRAS

Caption: The gene-term graph in which the up / down regulated genes of the terms that are significant terms (A. KEGG pathway, B. Cancer Hallmark term, and C. GO-BP) for the 3rd module of the FN algorithm.
Paper: In silico identification of novel biomarkers for key players in transition from normal colon tissue to adenomatous polyps. Zerrin Isik, et al. PLoS One. 2022;17(4):e0267973. PMC9053805, F4
Pathway figure: In silico identification of novel biomarkers for key players in transition from normal colon tissue to adenomatous polyps
